Thyroperoxidase inhibition leading to altered amphibian metamorphosis
Adverse outcome pathway 175, AOP-Wiki. Short name: TPO inhib alters metamorphosis

Abstract:
This AOP describes how decreased thyroid hormone (TH) synthesis via chemical inhibition of thyroperoxidase (TPO) causes delayed amphibian metamorphosis, or in extreme cases, arrested development. Amphibian metamorphosis is mediated by TH and successful completion of metamorphosis is generally required for organism survival. TPO is a critical enzyme in the thyroid hormone synthesis pathway that iodinates tyrosyl residues of thyroglobulin and also couples the iodinated tyrosyl residues to form thyroxine (T4). Conversion of T4 to the active hormone, triiodothyronine (T3), is catalyzed by the major activating enzyme, type II iodothyronine deiodinase (see DIO2 AOP 190), located within organs and tissues. T3 then binds to thyroid hormone receptor (THR) along with other cofactors allowing transcriptional gene activation. This T3-mediated gene expression drives the anatomical and physiological changes encompassed by the metamorphic process including limb emergence and development, lung development, gill and tail resorption, gut remodeling, metabolic profile changes in the liver, skin keratinization, etc. The weight of evidence for this AOP is strong, as TPO inhibition has been studied extensively in amphibian model species Xenopus laevis during larval development. Model TPO inhibitors methimazole and 6-propylthiouracil, in addition to other TPO inhibitors such as 2-mercaptobenzothiazole and benzophenone-2, have been tested in this species using several in vivo study designs, some aiming to characterize temporal profiles of glandular hormone levels in addition to serum hormone levels and associated thyroid gland histopathology. These studies lend strong support for essentiality of events proximal to, and including, the MIE. Downstream, the relationship between blood and tissue TH levels is driven by a host of active transporters that have begun to be characterized in mammalian models, whereas THR-mediated gene expression profiles have been studied extensively in the amphibian model. However, nuances of molecular mechanisms at the level of the tissues may lack importance with regard to predicting apical outcomes due to the strong indirect quantitative relationship between circulating hormone levels and metamorphic success.

Events in order:
1. Molecular initiating event: Thyroperoxidase, Inhibition [molecular level]
2. Key event: Thyroid hormone synthesis, Decreased [cellular level]
3. Key event: Thyroxine (T4) in serum, Decreased [tissue level]
4. Adverse outcome: Altered, Amphibian metamorphosis [organ level]

Causal links:
- Thyroperoxidase, Inhibition leads to Thyroid hormone synthesis, Decreased (adjacent, evidence high, quantitative understanding moderate)
- Thyroid hormone synthesis, Decreased leads to Thyroxine (T4) in serum, Decreased (adjacent, evidence high, quantitative understanding moderate)
- Thyroperoxidase, Inhibition leads to Thyroxine (T4) in serum, Decreased (non-adjacent, evidence high, quantitative understanding high)
- Thyroxine (T4) in serum, Decreased leads to Altered, Amphibian metamorphosis (non-adjacent, evidence high, quantitative understanding high)

Prototypical stressors: Methimazole (CAS 60-56-0); Propylthiouracil (CAS 51-52-5); Mercaptobenzothiazole (CAS 149-30-4); 2,2',4,4'-Tetrahydroxybenzophenone (CAS 131-55-5)

Taxa (evidence): African clawed frog (high)
Life stages: Development (high)
Sex: Unspecific (moderate)

Evidence for chemical initiation (Thyroperoxidase, Inhibition):
There is a wealth of information on the inhibition of TPO by drugs such as MMI and PTU, as well as environmental xenobiotics. In the landmark paper on TH system disruption by environmental chemicals, Brucker-Davis (1998) identified environmental chemicals that depressed TH synthesis by inhibiting TPO. Hurley (1998) listed TPO as a major target for thyroid tumor inducing pesticides. More recent work has tested over 1000 chemicals using a high-throughput screening assay (Paul-Friedman et al., 2016).

Regulatory relevance (Altered, Amphibian metamorphosis):
Altered metamorphosis is a critical apical endpoint evaluated as part of regulatory test guideline studies (OECD, 2009, 2015; US EPA 2009, 2015). Measurable effects on metamorphic rates can be an indication of endocrine disruption, and more specifically thyroid disruption, due to the requirement of thyroid hormone for amphibians to undergo metamorphosis. Although this outcome is evaluated at the level of the individual organism, delayed or arrested metamorphosis can have implications toward population-level effects; however, significant effects on metamorphic rates are typically considered in a weight-of-evidence evaluation to determine a chemical's potential to cause thyroid disruption.

Overall assessment:
The overall weight of evidence for this AOP is strong and there is a high level of confidence in the causal linkages between early key events and the adverse outcome. The mechanistic linkages of this pathway have been thoroughly characterized in the model amphbian species, Xenopus laevis, given the critical role of thyroid hormone in controlling amphibian metamorphosis. See attached concordance table.

Domain of applicability:
Chemical: The following chemical classes have been shown to be inhibitors of TPO, but further in vivo characterization of thyroid axis disruption is limited: plant flavonoids (Divi and Doerge, 1996; Doerge and Chang, 2002), benzophenones (Schmutzler et al., 2007), thiocarbamate pesticides (Marinovich et al., 1997) and thioamides (Cooper, 2005). High throughput screening for TPO inhibition has been performed using the in vitro Amplex UltraRed TPO assay developed by Paul et al. (2014). Chemicals in the ToxCast Phase I and II libraries having in vitro activity toward TPO are presented by Paul-Friedman et al. (2016).
Sex: There is no evidence to suggest that TPO inhibition and subsequent thyroid axis disruption during metamorphosis is sexually dimorphic. This AOP is applicable to both males and females.
Life Stage: This AOP is applicable to vertebrate life stages characterized by thyroid hormone-dependent metamorphosis. In the case of Anurans, this AOP applies to larval development.
Taxonomic: Although the weight of evidence assembled for this AOP is based largely on studies using model Anuran species Xenopus laevis (Tietge et al., 2010, 2013; Hornung et al., 2015; Haselman et al., 2020), evidence strongly suggests that this AOP is applicable to all amphibian species (Shi 2000; Dodd and Dodd, 1976). This AOP is also applicable to fish species that undergo thyroid hormone-dependent metamorphosis (Blanton and Specker, 2007; Schreiber and Specker, 1998), but remains tentative due to the paucity of toxicological data demonstrating altered fish metamorphosis due to TPO inhibition.

Essentiality of the key events:
Although essentiality of key events is typically demonstrated by recovery of normal function following removal of a stressor, metamorphosis is characterized by complex timing of events that, when perturbed, are often not capable of normal recovery due to critical timing errors. For this reason, essentiality of events within this AOP are difficult to evaluate in terms of recovery following removal of a stressor. However, essentiality can be demonstrated in terms of a key event’s propensity to lead to downstream key events based on empirical evidence and biological plausibility.
• Thyroperoxidase, inhibition: [Strong] This enzyme is the primary catalyst for thyroid hormone synthesis. No alternative mechanism has been identified that is capable of synthesizing thyroid hormone. Thyroid hormone is the quintessential molecule necessary for metamorphosis to occur.
• Thyroid hormone synthesis, decreased: [Strong] The process of thyroid hormone synthesis requires iodination of tyrosyl residues of thyroglobulin and subsequent coupling of the iodinated tyrosyl residues to form thyroid hormone. Inhibition of this process by any means will cause decreases in thyroid hormone availability downstream.
• Thyroxine (T4) in serum, decreased: [Strong] The circulatory system is the only means for thyroid hormone delivery from the thyrocytes to peripheral tissues.
• Thyroxine (T4) in tissues, decreased: [Moderate] Triiodothyronine (T3) is the active hormone capable of binding to, and activating, thyroid hormone receptor. There is precedent for local regulation of T3 levels through upregulation of membrane transport proteins and/or cellular deiodinase enzymes acting to increase flux of T4 into the cell and/or increase activation of T4 by deiodination, respectively. These compensatory/local regulatory mechanisms are complex and dynamic making essentiality of this key event more difficult to demonstrate.
• Triiodothyronine (T3) in tissues, decreased: [Strong] T3 is the active hormone capable of binding to thyroid hormone receptor which initiates necessary gene transcription. Although the unliganded receptor plays a role in amphibian development, absence of T3 cannot be augmented by any other process described to date in order to overcome aberrant metamorphic development.

Weight of evidence:
Biological plausibility:
• The critical role of TPO within the thyroid hormone synthesis pathway is well-understood and well-documented in the scientific literature (Divi et al., 1997; Kessler et al., 2008; Ruf and Carayon, 2006; Taurog et al., 1996; Zoeller et al., 2007). Inhibition of this enzyme causes, (1) less iodination of tyrosyl residues of thyroglobulin and (2) less coupling of iodinated tyrosyl residues to form thyroxine; both being the defining mechanisms of TPO. In turn, the inhibition of hormone synthesis leads to decreases in plasma hormone levels, and ultimately leads to less hormone availability to peripheral tissues.
• It is well-established that decreases in thyroid hormone synthesis in the thyroid gland leads to decreased levels of circulating thyroid hormone, as the plasma is the main delivery system for thyroid hormone from the gland to tissues. This relationship has been demonstrated empirically in amphibians following chemical inhibition of TPO by methimazole, 6-propylthiouracil and 2-mercaptobenzothiazole (Tietge 2010, 2013; Haselman et al., 2020).
• Thyroid hormone uptake from plasma into tissues is mediated by a number of active transport proteins exhibiting unique profiles depending on tissue type and timing of development (Hennemann et al., 2001; Visser et al., 2011; Connors et al., 2010). The scientific literature suggests that specific regulation of transporter profiles plays a role in timing of thyroid hormone uptake into specific tissues. However, when thyroid hormone levels in the plasma are deficient, it is highly plausible that tissue levels of thyroid hormone will also be deficient. Studies have shown a strong relationship between plasma and tissue thyroid hormone concentrations, but emphasize the complexity of the relationship due to presumptive local regulation of both active transport and subsequent biochemical modification of thyroid hormone within cells by deiodinase enzymes.
• Thyroid hormone receptor is understood to be highly specific to its native ligand, triiodothyronine (T3). It is well-established that the active hormone, T3, is produced by deiodination of thyroxine (T4), by type I or type II deiodinases, depending on tissue type and timing of development (Gereben et al., 2008a). Based on this understanding, it is highly plausible that when tissue levels of T4 are decreased, this would directly lead to decreased tissue levels of T3. However, there is evidence for local regulation of T3 levels through compensatory expression of deiodinase enzymes (Gereben et al., 2008b), which would ostensibly be capable of T3 homeostasis until T4 levels decrease below a critical threshold.
• Thyroid hormone receptor activation is understood to initiate genetic programs specific to certain tissue types (Wu and Koenig, 2000; Yen et al., 2006) in order to facilitate the metamorphic process (Shi et al., 1996; Brown and Cai, 2007). There is a preponderance of studies that characterize genetic programs in various larval amphibian tissues undergoing thyroid hormone-mediated metamorphosis. It is highly plausible that a decrease in tissue T3 levels leads to decreased activation of the necessary genetic programs that define metamorphosis.
Concordance of dose-response relationships:
• There are two published studies that incorporated a study design addressing dose-response concordance for multiple key events within this AOP (Tietge et al., 2013; Haselman et al., 2020). Aside from these studies, there were several others that evaluated thyroid axis disruption due to putative TPO inhibition, but through evaluations of apical effects and compensatory responses, neither of which lend support to dose-response concordance across key events.
• One example of dose-response concordance for this AOP is demonstrated across multiple studies of TPO inhibitor 2-mercaptobenzothiazole (MBT) (Tietge et al., 2013; Hornung et al., 2015; Paul et al., 2013, 2014; Haselman et al., 2020). In these studies, in vitro TPO enzyme inhibition was tested across a range of MBT concentrations using both rat and porcine enzymes in two different assays employing different assay substrates for either a colorimetric or fluorescence output. In all cases, in vitro results confirmed MBT’s potential to inhibit TPO based on its concentration-response characteristics and relative potency compared to methimazole, a model TPO inhibitor. Without ADME (absorption, distribution, metabolism, excretion) kinetics or direct measures of MBT in the thyroid gland in vivo, IC50 values or effective concentrations from the in vitro assays mean very little in the context of dose-response concordance downstream from this MIE. However, the in vitro assays confirm the potential for MBT to inhibit TPO in vivo. Consistent with MBT’s potential to inhibit TPO, dose-dependent decreases in hormone synthesis within the larval thyroid gland (KE1) was demonstrated by both Tietge et al. (2013) after 7 d of in vivo exposure and Haselman et al. (2020) after 4 d of in vivo exposure to MBT during pro-metamorphosis, and effect concentrations were lower than concentrations necessary to cause subsequent effects in circulating hormone levels (KE2). In a separate study by Tietge et al. (2013), delayed metamorphosis (AO) at 21 d post-NF stage 51 was demonstrated at a similar effect concentration that caused decreased circulating T4 after 7 d post-NF stage 54. Concordant with Tietge et al. (2013), Haselman et al. (2020) demonstrated delayed metamorphosis (AO) as increased time to NF stage 62 in the MBT treatment that showed significantly decreased levels of circulating T4 at 10 d of exposure during pro-metamorphosis (see concordance table for details).
• Haselman et al. (2020) demonstrated in vivo dose-response concordance using model TPO inhibitors methimazole, 6-propylthiouracil and mercaptobenzothiazole. This study was designed specifically to evaluate concordance of both dose-response and temporal responses across KE1, KE2 and the AO using three different TPO inhibitors. Dose-dependent decreases in glandular T4 (KE1) and circulating T4 (KE2) were demonstrated for all three chemicals. Although these biochemical responses showed dose dependence, the AO (evaluated as time to NF stage 62) showed more of a binary response, indicating a tipping point beyond which the organisms could not compensate (see concordance table for details).
Temporal concordance among the key events and adverse effect:
• Tietge et al. (2010) specifically addressed temporal effects of thyroid hormone synthesis inhibition using model TPO inhibitors methimazole and 6-propylthiouracil. However, the study employed a single high effective dose of each chemical to evaluate time-dependent effects of TPO inhibition on early biochemical indicators. The clearest example of temporal concordance for this AOP was demonstrated by the pharmaceutical TPO inhibitor, methimazole. Pro-metamorphic NF54 tadpoles exposed for 2 d exhibited significantly decreased thyroid hormone synthesis (KE1) whereas significantly decreased circulating T4 (KE2) was not observed until 6 d following initiation of exposure. Delayed metamorphosis (AO) was not observed throughout the 8 d exposure period in this study, but was observed in three separate studies following exposure to methimazole at both 14 d and 21 d post-NF51 and 14 d post-NF54, supporting temporal concordance between early KEs and the AO (Degitz et al., 2005; Coady et al., 2010). Temporal concordance between KEs and the AO was also demonstrated with TPO inhibitors 6-propylthiouracil (Tietge et al., 2010; Degitz et al., 2005) and 2-mercaptobenzothiazole (Tietge et al., 2013), which can also be viewed in the attached concordance table.
• Haselman et al. (2020) also specifically addressed temporal effects of thyroid hormone synthesis inhibition using model TPO inhibitors methimazole, 6-propylthiouracil and 2-mercaptobenzothiazole. This study aimed to characterize effects on thyroid biochemistry both temporally and dose-response from exposure to the three chemicals throughout a 10 day period during pro-metamorphosis and link those effects to metamorphic success/failure (AO). Thyroid hormone synthesis in the gland (KE1) was significantly decreased by 2 d of exposure whereas significant decreases in circulating TH did not occur until 7 d of exposure. The authors defined the AO as the time to reach metamorphic climax, so the temporal concordance with the AO is an artifact of the study design. However, based on the developmental staging data, there appears to be temporal concordance with the AO, as the effect on metamorphic rates gains resolution over time and with increasing levels of exposure.
Consistency:
• The collection of TPO inhibition studies in Xenopus laevis demonstrate the consistency of responses in early KEs with associated effects on metamorphosis (AO). Further, these studies also demonstrate consistent compensatory responses to thyroid axis perturbations through thyroid gland histopathology evaluations, which exemplify the underlying feedback mechanisms not captured by KEs in this AOP. These compensatory responses can consistently be observed as early as changes in biochemical profiles can be measured in KE1. Methods to measure these compensatory responses are well-established and more transferrable making them equally acceptable diagnostic indicators for thyroid axis disruption, but generally lend little support for AOP development, and especially quantitative AOP development, as the AOP framework doesn’t currently provide a clearly defined venue for biological feedback mechanisms and compensation. However, the evidence consistently, and strongly, suggests that perturbations of the thyroid axis via TPO inhibition leads to delayed metamorphosis.
Uncertainties, inconsistencies and data gaps:
• There are several areas of uncertainty and one major data gap with regard to this AOP. First, peripheral tissue concentrations of T4 and T3 in amphibians have not yet been measured leaving a data gap between upstream key events and the AO. This is not surprising given the complexities surrounding these analyses including, (1) the low levels of thyroid hormones in other tissues relative to the blood and thyroid gland, (2) small peripheral tissue masses in amphibian larvae, (3) cumbersome extraction methods and (4) expensive instrumental analyses. Although methods are currently being developed to make these measurements, they will likely never become routine, nor will they be entirely necessary to support this AOP due to the strong relationship between circulating thyroid hormone levels (KE2) and the AO. Next, research in the area of amphibian population modeling has emphasized the complexities associated with amphibian populations and how their unique environments influence their ability or inability to persist. Although there are efforts to model amphibian ecology, there are no known active research efforts to link altered metamorphosis to population trajectories, so there is great uncertainty around downstream events subsequent to the AO. Along these lines, much of the weight of evidence for this AOP is based on studies using model amphibian species Xenopus laevis. Therefore, there is uncertainty regarding cross-species sensitivity and/or susceptibility to TPO inhibition leading to altered metamorphosis. Finally, there is uncertainty and/or data gaps around extrapolation from in vitro TPO inhibition data to in vivo effective doses. Extrapolation models of this sort exist for some mammals and fish, but there are no known current efforts to model these relationships in amphibians.

Quantitative considerations:
Assessment of quantitative understanding of the AOP:
• The amphibian thyroid axis and its critical role in metamorphosis is the hallmark of this AOP. Computational modeling of a normal (and perturbed) Xenopus laevis thyroid axis would require the mathematical characterization of mass balance relationships between iodine and iodinated biomolecules, feedback and feedforward mechanisms, in addition to clearance rates and other parameters to allow a dynamic model to accurately predict key event trends and critical thresholds. Currently, there is enough data and tools that exist to allow development of such a model to predict in vivo effects based on in vitro TPO inhibition screening data. However, this greatly depends on the strength of the relationship between circulating T4 (KE2) and altered metamorphosis (AO), which has been quantiatively demonstrated by Haselman et al. (2020). This quantitative relationship supersedes the need for tissue levels of T4 and T3 (KE3 and KE4, respectively), which currently doesn’t exist for amphibians and are exceedingly complicated/expensive to measure. When considering the dynamic nature of thyroid homeostasis and metamorphosis, this linear AOP is oversimplified and would need to be represented within a larger, more complex systems model. On either side of the MIE, tools exist that can be applied to address exposure and in vitro to in vivo extrapolation of dose and response.

Potential applications:
Regulatory testing guidelines (OECD 2009, 2012; US EPA 2009, 2015) rely upon Xenopus laevis metamorphosis as a means to evaluate thyroid disrupting chemicals but primarily characterize apical outcomes relevant to risk assessment (i.e., delayed/arrested metamorphosis). This AOP supports a set of the mechanistic linkages that can cause a regulatory-relavant adverse outcome and supports the notion that biochemical measurements, particularly circulating T4, can be predictive of this apical outcome. The strong linkage between circulating T4 and altered metamorphosis demonstrated by research supporting this AOP is applicable beyond this AOP to any AOP linking KE281 to AO1101.

References:
Doerge, D.R. and Chang, H.C., 2002. Inactivation of thyroid peroxidase by soy isoflavones, in vitro and in vivo. Journal of Chromatography B, 777(1), pp.269-279.
Divi, R.L. and Doerge, D.R., 1996. Inhibition of thyroid peroxidase by dietary flavonoids. Chemical research in toxicology, 9(1), pp.16-23.
Blanton, M.L. and Specker, J.L., 2007. The hypothalamic-pituitary-thyroid (HPT) axis in fish and its role in fish development and reproduction. Critical reviews in toxicology, 37(1-2), pp.97-115.
Brown, D.D. and Cai, L., 2007. Amphibian metamorphosis. Developmental biology, 306(1), pp.20-33.
Connors, K.A., Korte, J.J., Anderson, G.W. and Degitz, S.J., 2010. Characterization of thyroid hormone transporter expression during tissue-specific metamorphic events in Xenopus tropicalis. General and comparative endocrinology, 168(1), pp.149-159.
Cooper, D.S., 2005. Antithyroid drugs. New England Journal of Medicine, 352(9), pp.905-917.
Divi, R.L. and Doerge, D.R., 1996. Inhibition of thyroid peroxidase by dietary flavonoids. Chemical research in toxicology, 9(1), pp.16-23.
Divi, R.L., Chang, H.C. and Doerge, D.R., 1997. Anti-thyroid isoflavones from soybean: isolation, characterization, and mechanisms of action. Biochemical pharmacology, 54(10), pp.1087-1096.
Dodd, M.H.I. and Dodd, J.M., 1976. The biology of metamorphosis. Physiology of the Amphibia, 3, pp.467-599.
Doerge, D.R. and Chang, H.C., 2002. Inactivation of thyroid peroxidase by soy isoflavones, in vitro and in vivo. Journal of Chromatography B, 777(1), pp.269-279.
Friedman, K.P., Watt, E.D., Hornung, M.W., Hedge, J.M., Judson, R.S., Crofton, K.M., Houck, K.A. and Simmons, S.O., 2016. Tiered High-Throughput Screening Approach to Identify Thyroperoxidase Inhibitors Within the ToxCast Phase I and II Chemical Libraries. Toxicological Sciences, p.kfw034.
Gereben, B., Zavacki, A.M., Ribich, S., Kim, B.W., Huang, S.A., Simonides, W.S., Zeold, A. and Bianco, A.C., 2008a. Cellular and molecular basis of deiodinase-regulated thyroid hormone signaling 1. Endocrine reviews, 29(7), pp.898-938.
Gereben, B., Zeöld, A., Dentice, M., Salvatore, D. and Bianco, A.C., 2008b. Activation and inactivation of thyroid hormone by deiodinases: local action with general consequences. Cellular and Molecular Life Sciences, 65(4), pp.570-590.
Haselman, J.T., Olker, J.H., Kosian, P.A., Korte, J.J., Swintek, J.A., Denny, J.S., Nichols, J.W., Tietge, J.E., Hornung, M.W. and Degitz, S.J., 2020. Targeted pathway-based in vivo testing using thyroperoxidase inhibition to evaluate plasma thyroxine as a surrogate metric of metamorphic success in model amphibian Xenopus laevis. Toxicological Sciences, 175(2), pp.236-250.
Hennemann, G., Docter, R., Friesema, E.C., de Jong, M., Krenning, E.P. and Visser, T.J., 2001. Plasma membrane transport of thyroid hormones and its role in thyroid hormone metabolism and bioavailability. Endocrine reviews, 22(4), pp.451-476.
Hornung, M.W., Kosian, P.A., Haselman, J.T., Korte, J.J., Challis, K., Macherla, C., Nevalainen, E. and Degitz, S.J., 2015. In vitro, ex vivo, and in vivo determination of thyroid hormone modulating activity of benzothiazoles. Toxicological Sciences, 146(2), pp.254-264.
Kessler, J., Obinger, C. and Eales, G., 2008. Factors influencing the study of peroxidase-generated iodine species and implications for thyroglobulin synthesis. Thyroid, 18(7), pp.769-774.
Marinovich, M., Guizzetti, M., Ghilardi, F., Viviani, B., Corsini, E. and Galli, C.L., 1997. Thyroid peroxidase as toxicity target for dithiocarbamates. Archives of toxicology, 71(8), pp.508-512.
OECD. (2009). Test No. 231: Amphibian Metamorphosis Assay, OECD Guidelines for the Testing of Chemicals, Section 2. OECD Publishing, Paris.
OECD. (2015). Test No. 241: The Larval Amphibian Growth and Development Assay (LAGDA), OECD Guidelines for the Testing of Chemicals, Section 2. OECD Publishing, Paris.
Paul, K.B., Hedge, J.M., Macherla, C., Filer, D.L., Burgess, E., Simmons, S.O., Crofton, K.M. and Hornung, M.W., 2013. Cross-species analysis of thyroperoxidase inhibition by xenobiotics demonstrates conservation of response between pig and rat. Toxicology, 312, pp.97-107.
Paul, K.B., Hedge, J.M., Rotroff, D.M., Hornung, M.W., Crofton, K.M. and Simmons, S.O., 2014. Development of a thyroperoxidase inhibition assay for high-throughput screening. Chemical research in toxicology, 27(3), pp.387-399.
Ruf, J. and Carayon, P., 2006. Structural and functional aspects of thyroid peroxidase. Archives of biochemistry and biophysics, 445(2), pp.269-277.
Schreiber, A.M. and Specker, J.L., 1998. Metamorphosis in the summer flounder (Paralichthys dentatus): stage-specific developmental response to altered thyroid status. General and comparative endocrinology, 111(2), pp.156-166.
Schmutzler, C., Bacinski, A., Gotthardt, I., Huhne, K., Ambrugger, P., Klammer, H., Schlecht, C., Hoang-Vu, C., Grüters, A., Wuttke, W. and Jarry, H., 2007. The ultraviolet filter benzophenone 2 interferes with the thyroid hormone axis in rats and is a potent in vitro inhibitor of human recombinant thyroid peroxidase. Endocrinology, 148(6), pp.2835-2844.
Shi, Y.B., Wong, J., Puzianowska‐Kuznicka, M. and Stolow, M.A., 1996. Tadpole competence and tissue‐specific temporal regulation of amphibian metamorphosis: Roles of thyroid hormone and its receptors. Bioessays, 18(5), pp.391-399.
Shi, Y.B., 2000. Amphibian metamorphosis. Wiley-Liss.
Taurog, A., Dorris, M.L. and Doerge, D.R., 1996. Mechanism of simultaneous iodination and coupling catalyzed by thyroid peroxidase. Archives of biochemistry and biophysics, 330(1), pp.24-32.
Tietge, J.E., Butterworth, B.C., Haselman, J.T., Holcombe, G.W., Hornung, M.W., Korte, J.J., Kosian, P.A., Wolfe, M. and Degitz, S.J., 2010. Early temporal effects of three thyroid hormone synthesis inhibitors in Xenopus laevis. Aquatic Toxicology, 98(1), pp.44-50.
Tietge, J.E., Degitz, S.J., Haselman, J.T., Butterworth, B.C., Korte, J.J., Kosian, P.A., Lindberg-Livingston, A.J., Burgess, E.M., Blackshear, P.E. and Hornung, M.W., 2013. Inhibition of the thyroid hormone pathway in Xenopus laevis by 2-mercaptobenzothiazole. Aquatic toxicology, 126, pp.128-136.
U.S. EPA. (2009). OCSPP 890.1100: Amphibian Metamorphosis Assay (AMA), Endocrine Disruptor Screening Program Test Guidelines, 890 Series. Available at: www.regulations.gov, ID: EPA-HQ-OPPT-2009-0576-0002. Accessed March 20, 2020.
U.S. EPA. (2015). OCSPP 890.2300: Larval Amphibian Growth and Development Assay (LAGDA), Endocrine Disruptor Screening Program Test Guidelines, 890 Series. Available at: www.regulations.gov, ID: EPA-HQ-OPPT-2014-0766-0020. Accessed March 20, 2020.
Visser, W.E., Friesema, E.C. and Visser, T.J., 2011. Minireview: thyroid hormone transporters: the knowns and the unknowns. Molecular endocrinology, 25(1), pp.1-14.
Wu, Y. and Koenig, R.J., 2000. Gene regulation by thyroid hormone. Trends in Endocrinology & Metabolism, 11(6), pp.207-211.
Yen, P.M., Ando, S., Feng, X., Liu, Y., Maruvada, P. and Xia, X., 2006. Thyroid hormone action at the cellular, genomic and target gene levels. Molecular and cellular endocrinology, 246(1), pp.121-127.
Zoeller, R.T., Tan, S.W. and Tyl, R.W., 2007. General background on the hypothalamic-pituitary-thyroid (HPT) axis. Critical reviews in toxicology, 37(1-2), pp.11-53.